monobutyl phthalate
organism not stated, Comparative Toxicogenomics Database, MeSH C028577

Interactions in context:
- monobutyl phthalate inhibits the reaction [Triiodothyronine results in increased activity of THRB protein] (PMID 19643168)
